Regulon: USA300HOU_1753 regulon
Organism: Staphylococcus aureus subsp. aureus USA300_TCH1516
Source: Abasy Atlas

Targets (31):
- Sauraur_010100010231, C47 family staphopain B
- Sauraur_010100004132, alpha-hemolysin
- Sauraur_010100000164, hypothetical protein
- Sauraur_010100005731, enterotoxin
- splF (USA300HOU_1801), serine protease SplF
- USA300HOU_1603, enterotoxin
- USA300HOU_0123, staphylococcal accessory regulator H1
- USA300HOU_0731, hypothetical protein
- USA300HOU_0730, hypothetical protein
- Sauraur_010100012704, repressor of toxins Rot
- USA300HOU_1753, repressor of toxins Rot
- splA (USA300HOU_1806), serine protease SplA
- Sauraur_010100010226, I57 family staphostatin B
- splC (USA300HOU_1804), serine protease SplC
- splB (USA300HOU_1805), serine protease SplB
- splD (USA300HOU_1803), serine protease SplD
- USA300HOU_0995, C47 family staphopain B
- USA300HOU_0994, I57 family staphostatin B
- Sauraur_010100008690, hypothetical lipoprotein
- Sauraur_010100008695, hypothetical membrane protein
- Sauraur_010100009335, peptidase S1 and S6 chymotrypsin/Hap
- USA300HOU_1099, alpha-hemolysin
- Sauraur_010100009330, S1B family serine protease SplA
- ureC (USA300HOU_2271), urease subunit alpha
- Sauraur_010100001858, beta-hemolysin
- Sauraur_010100012349, urease alpha subunit
- Sauraur_010100009340, S1B family serine protease SplC
- Sauraur_010100008700, response regulator SaeR
- Sauraur_010100008705, sensor histidine kinase SaeS
- USA300HOU_0728, sensor histidine kinase SaeS
- USA300HOU_0729, response regulator SaeR
